Organism: Burkholderia ambifaria (strain ATCC BAA-244 / DSM 16087 / CCUG 44356 / LMG 19182 / AMMD) (Burkholderia cepacia (strain AMMD))

Member: 3-deoxy-D-manno-oct-2-ulosonic acid hydroxylase, gene kdoO (Bamb_0774), UniProt Q0BHP0, EC 1.14.11.-
  Cofactors: Fe(2+)
  Location: Cell inner membrane; Peripheral membrane protein; Cytoplasmic side
  Function: Dioxygenase involved in the biosynthesis of the core oligosaccharide region of lipopolysaccharide (LPS) (PubMed:21178073, PubMed:25204504). Catalyzes the hydroxylation of the outer 3-deoxy-D-manno-oct-2-ulosonic acid (Kdo) unit of Kdo(2)-lipid A to D-glycero-D-talo-oct-2-ulosonic acid (Ko), leading to the formation of Ko-Kdo-lipid A (PubMed:21178073, PubMed:25204504). The reaction is Fe(2+)/2-oxoglutarate/O(2)-dependent (PubMed:21178073, PubMed:25204504). It can also use Kdo(2)-lipid IVA as substrate, but not Kdo-lipid IVA or Kdo-(Hep)Kdo-lipid A (PubMed:25204504).
  Evidence for the pathway: experimental (PMID:21178073, PMID:25204504)

Pathway: LPS core biosynthesis (bacterial outer membrane biogenesis) in Burkholderia ambifaria (strain ATCC BAA-244 / DSM 16087 / CCUG 44356 / LMG 19182 / AMMD) (Burkholderia cepacia (strain AMMD)).
